Regulated operon: gabR
Organism: Bacillus subtilis 168
Source: DBTBS 4.1

Genes
Genes Synonyms Direction Genome position Function COG ID
gabR ycnF - 440025..441464 COG1167KE

Operon evidence: Genome analysis
Reference:

Promoters

Binding factor Regulation Location Absolute position Binding seq.(cis-element) Experimental evidence
GabR Negative ND ND ND Belitsky BR & Sonenshein AL (2002): PE SDM
SigA Promoter -45:+6 441505..441555 TCGGTATTTTCTTATCATTCTGACTTCTCTTTGGTATGATGAAAAGTACCA Belitsky BR & Sonenshein AL (2002): PE

Terminator

Terminator sequence Absolute position Position from stop codon Free energy [kcal/mol] Downstream of
ATTTGGCAACCTGCACATCTGCACAGGTGCTGCACGTTTTTTCTTTTGCTT
     >>>>>>>>>>    <<<<<<<<<<<<<<
439830..439857
168..195
-11.9
gabR
